MNXR135939: Phosphatidylglycerol synthase (n-C14:1)

Reaction: CMP + Phosphatidylglycerophosphate (ditetradec-7-enoyl, n-C14:1) = sn-glycerol 3-phosphate + CDP-1,2-ditetradec-7-enoylglycerol
Not balanced or not checked.
Compounds:
- CMP (MNXM1103302; chebi:60377), C9H12N3O8P, charge -2, SMILES NC1=NC(=O)N([C@@H]2O[C@H](COP(=O)([O-])[O-])[C@@H](O)[C@H]2O)C=C1
- Phosphatidylglycerophosphate (ditetradec-7-enoyl, n-C14:1) (MNXM5271; biggM:pgp141), C34H62O13P2, charge -2, SMILES CCCCCCC=CCCCCCC(=O)OCC(COP(=O)([O-])OCC(O)COP(=O)([O-])O)OC(=O)CCCCCC=CCCCCCC
- sn-glycerol 3-phosphate (MNXM66; chebi:57597), C3H7O6P, charge -2, SMILES O=P([O-])([O-])OC[C@H](O)CO
- CDP-1,2-ditetradec-7-enoylglycerol (MNXM736327; seedM:cpd15422)
EC numbers: 2.7.8.5 (CDP-diacylglycerol--glycerol-3-phosphate 1-phosphatidyltransferase)

The same reaction in each source database:
- ModelSEED rxn09110 (Phosphatidylglycerol synthase (n-C14:1); PGSA141): Glycerol-3-phosphate + CDP-1,2-ditetradec-7-enoylglycerol = CMP + Phosphatidylglycerophosphate ditetradec-7-enoyl
